mitotracker green FM
Homo sapiens, Comparative Toxicogenomics Database, MeSH C111472

Interactions in context:
- ABCB1 protein results in increased export of mitotracker green FM (PMID 32497533)
- LCL161 inhibits the reaction [ABCB1 protein results in increased export of mitotracker green FM] (PMID 32497533)

Effects on cell and tissue processes:
- ATG5 protein affects the reaction [[gossypol acetic acid results in increased mitophagy] which results in decreased uptake of mitotracker green FM], in Brain, Cell Line, Tumor (PMID 29938581)
- bafilomycin A1 inhibits the reaction [[gossypol acetic acid results in increased mitophagy] which results in decreased uptake of mitotracker green FM], in Brain, Cell Line, Tumor (PMID 29938581)
- BNIP3L protein affects the reaction [BNIP3 protein affects the reaction [[gossypol acetic acid results in increased mitophagy] which results in decreased uptake of mitotracker green FM]], in Brain, Cell Line, Tumor (PMID 29938581)
- BNIP3L protein affects the reaction [[gossypol acetic acid results in increased mitophagy] which results in decreased uptake of mitotracker green FM], in Brain, Cell Line, Tumor (PMID 29938581)
- BNIP3 protein affects the reaction [BNIP3L protein affects the reaction [[gossypol acetic acid results in increased mitophagy] which results in decreased uptake of mitotracker green FM]], in Brain, Cell Line, Tumor (PMID 29938581)
- BNIP3 protein affects the reaction [[gossypol acetic acid results in increased mitophagy] which results in decreased uptake of mitotracker green FM], in Brain, Cell Line, Tumor (PMID 29938581)
- Chloroquine inhibits the reaction [[gossypol acetic acid results in increased mitophagy] which results in decreased uptake of mitotracker green FM], in Brain, Cell Line, Tumor (PMID 29938581)
- [gossypol acetic acid results in increased mitophagy] which results in decreased uptake of mitotracker green FM, in Brain, Cell Line, Tumor (PMID 29938581)
- HMOX1 protein affects the reaction [[gossypol acetic acid results in increased mitophagy] which results in decreased uptake of mitotracker green FM], in Brain, Cell Line, Tumor (PMID 29938581)
- Wortmannin inhibits the reaction [[gossypol acetic acid results in increased mitophagy] which results in decreased uptake of mitotracker green FM], in Brain, Cell Line, Tumor (PMID 29938581)
